N-(3-(aminomethyl)benzyl)acetamidine
Mus musculus, Comparative Toxicogenomics Database, MeSH C104820

N-(3-(aminomethyl)benzyl)acetamidine results in increased susceptibility to protein:
- Ins1 (PMID 21964073)

N-(3-(aminomethyl)benzyl)acetamidine results in decreased activity of protein:
- Nos2 (PMID 11134894)

Interactions in context:
- AKT2 protein affects the susceptibility to N-(3-(aminomethyl)benzyl)acetamidine (PMID 21964073)
- [N-(3-(aminomethyl)benzyl)acetamidine results in decreased activity of NOS2 protein] inhibits the reaction [manganese chloride results in increased expression of BNIP3 protein] (PMID 19442826)
- [N-(3-(aminomethyl)benzyl)acetamidine results in decreased activity of NOS2 protein] inhibits the reaction [manganese chloride results in increased chemical synthesis of Reactive Oxygen Species] (PMID 19442826)

Effects on cell and tissue processes:
- N-(3-(aminomethyl)benzyl)acetamidine inhibits the reaction [[Lipopolysaccharides co-treated with IFNG protein] results in increased apoptotic process], in Macrophages, Peritoneal, Cells, Cultured (PMID 10205001)
